(R)-pantothenate biosynthesis in Stutzerimonas stutzeri (strain A1501) (Pseudomonas stutzeri)

Class: Cofactor biosynthesis

Sub-pathway: (R)-pantoate from 3-methyl-2-oxobutanoate
Step 1 of 2: 3-methyl-2-oxobutanoate hydroxymethyltransferase, gene panB (PST_3296), UniProt A4VPM6, EC 2.1.2.11
  (6R)-5,10-methylene-5,6,7,8-tetrahydrofolate + 3-methyl-2-oxobutanoate + H2O = 2-dehydropantoate + (6S)-5,6,7,8-tetrahydrofolate [RHEA:11824]
  Cofactors: Mg(2+)
  Location: Cytoplasm
  Evidence for the pathway: by sequence model

Sub-pathway: beta-alanine from L-aspartate
Step 1 of 1: Aspartate 1-decarboxylase, gene panD (PST_3298), UniProt A4VPM8, EC 4.1.1.11
  L-aspartate + H(+) = beta-alanine + CO2 [RHEA:19497]
  Cofactors: pyruvate
  Location: Cytoplasm
  Function: Catalyzes the pyruvoyl-dependent decarboxylation of aspartate to produce beta-alanine.
  Evidence for the pathway: by sequence model

Sub-pathway: (R)-pantothenate from (R)-pantoate and beta-alanine
Step 1 of 1: Pantothenate synthetase, gene panC (PST_3297), UniProt A4VPM7, EC 6.3.2.1
  (R)-pantoate + beta-alanine + ATP = (R)-pantothenate + AMP + diphosphate + H(+) [RHEA:10912]
  Location: Cytoplasm
  Function: Catalyzes the condensation of pantoate with beta-alanine in an ATP-dependent reaction via a pantoyl-adenylate intermediate.
  Evidence for the pathway: by sequence model
